Equation: L-seryl-[tau protein] + ATP = O-phospho-L-seryl-[tau protein] + ADP + H(+)
Left side:
- L-seryl-[tau protein]: GENERIC:13701; reactive part L-serine residue (CHEBI:29999)
- ATP [ATP(4−)]: CHEBI:30616; formula C10H12N5O13P3, charge -4; SMILES Nc1ncnc2c1ncn2[C@@H]1O[C@H](COP(=O)([O-])OP(=O)([O-])OP(=O)([O-])[O-])[C@@H](O)[C@H]1O
Right side:
- O-phospho-L-seryl-[tau protein]: GENERIC:13702; reactive part O-phospho-L-serine residue (CHEBI:83421)
- ADP [ADP(3−)]: CHEBI:456216; formula C10H12N5O10P2, charge -3; SMILES Nc1ncnc2c1ncn2[C@@H]1O[C@H](COP(=O)([O-])OP(=O)([O-])[O-])[C@@H](O)[C@H]1O
- H(+) [hydron]: CHEBI:15378; formula H, charge 1; SMILES [H+]
Reaction SMILES (left to right): *N[C@@H](CO)C(*)=O.NC1=NC=NC2=C1N=CN2[C@@H]1O[C@H](COP(=O)([O-])OP(=O)([O-])OP(=O)([O-])[O-])[C@@H](O)[C@H]1O>>*N[C@@H](COP(=O)([O-])[O-])C(*)=O.NC1=NC=NC2=C1N=CN2[C@@H]1O[C@H](COP(=O)([O-])OP(=O)([O-])[O-])[C@@H](O)[C@H]1O.[H+]
Status: approved, chemically balanced.
Specific form of: L-seryl-[protein] + ATP = O-phospho-L-seryl-[protein] + ADP + H(+) (RHEA:17989)

Enzymes curated in Swiss-Prot (43 proteins, 15 organisms):
- Dictyostelium discoideum (Social amoeba): gskA (P51136; experimental; PMID:11162580, PMID:9169052, PMID:9784196); glkA (Q55C57)
- Homo sapiens (Human): CSNK1D (P48730; physiological direction left-to-right; experimental; PMID:14761950, PMID:16618118, PMID:17562708); GSK3A (P49840); GSK3B (P49841; experimental; PMID:14690523); PRKAA1 (Q13131; by similarity); PHKG1 (Q16816); MARK2 (Q7KZI7); BRSK2 (Q8IWQ3); BRSK1 (Q8TDC3; experimental; PMID:21985311); MARK1 (Q9P0L2)
- Mus musculus (Mouse): Phkg1 (P07934); Mark2 (Q05512); Gsk3a (Q2NL51); Prkaa1 (Q5EG47; by similarity); Brsk1 (Q5RJI5); Brsk2 (Q69Z98; experimental; PMID:22669945); Mark1 (Q8VHJ5); Csnk1d (Q9DC28; physiological direction left-to-right; by similarity); Gsk3b (Q9WV60; by similarity)
- Trypanosoma brucei brucei (strain 927/4 GUTat10.1): GSK3 (Q388M1; experimental; PMID:18644955)
- Bos taurus (Bovine): CSNK1D (P35508; physiological direction left-to-right; by similarity)
- Caenorhabditis briggsae: gsk-3 (A8X5H5; by similarity)
- Caenorhabditis elegans: gsk-3 (Q9U2Q9; by similarity)
- Drosophila melanogaster (Fruit fly): gskt (P83101)
- Oryctolagus cuniculus (Rabbit): PHKG1 (P00518); CSNK1D (P81123; physiological direction left-to-right; by similarity)
- Pongo abelii (Sumatran orangutan) (Pongo pygmaeus abelii): CSNK1D (Q5RC72; physiological direction left-to-right; by similarity); PRKAA1 (Q5RDH5; by similarity)
- Rattus norvegicus (Rat): Brsk1 (B2DD29); Brsk2 (D3ZML2); Mark1 (O08678); Mark2 (O08679); Phkg1 (P13286); Gsk3a (P18265); Gsk3b (P18266; by similarity); Prkaa1 (P54645; curator inference; PMID:21204788); Csnk1d (Q06486; physiological direction left-to-right; by similarity)
- Spermophilus citellus (European ground squirrel) (Citellus citellus): GSK3B (Q5YJC2; by similarity)
- Sus scrofa (Pig): PRKAA1 (Q09136; by similarity)
- Xenopus laevis (African clawed frog): csnk1d (Q5BP74; physiological direction left-to-right; by similarity); gsk3b (Q91757)
- Xenopus tropicalis (Western clawed frog) (Silurana tropicalis): csnk1d (Q6P647; physiological direction left-to-right; by similarity)

Literature: PMID:9565682, PMID:2467901, PMID:21985311, PMID:21204788, PMID:11053853, PMID:11181841

Enzyme classification: EC 2.7.11.26, [tau protein] kinase
Gene Ontology function: GO:0050321 tau-protein kinase activity
Cross-references: KEGG R03744; MetaCyc TAU-PROTEIN-KINASE-RXN
Rhea entry RHEA:12801.
